# Demethylation of sarcosine
KEGG network element N01868, Homo sapiens
Type: Reference

Definition:
THF+Sarcosine -- SARDH -> MTHF+Gly

Steps:
(1) THF+Sarcosine (Tetrahydrofolate+Sarcosine) is converted or moved to MTHF+Gly (5, 10-Methylenetetrahydrofolate+Glycine) by SARDH.

Metabolites:
- Tetrahydrofolate (C00101)
- Sarcosine (C00213)
- 5,10-Methylenetetrahydrofolate (C00143)
- Glycine (C00037)

Genes:
- SARDH; sarcosine dehydrogenase (GeneID 1757)

Network maps:
- Folate metabolism (nt06038)

Pathways:
- One carbon pool by folate (hsa00670)
- Glycine, serine and threonine metabolism (hsa00260)
